Complex: UTP A complex
Organism: Saccharomyces cerevisiae S288C
Source: CYC2008 curated catalogue

Subunits:
1. NAN1
2. POL5
3. UTP10
4. UTP15
5. UTP4
6. UTP8
7. UTP9

Method: Affinity Capture-MS
References: PMID 14759368